A molecular map in Homo sapiens.

Reactions and influences:
1. SMAD1/5/8 (SMAD1:SMAD9:SMAD5) [cell] => SMAD1/5/8 (SMAD1 {phosphorylated}:SMAD9 {phosphorylated}:SMAD5 {phosphorylated}) [cell] (inhibited by BAMBI [cell], MAPK3 [cell]; catalysed by BMPR1/2/ACTR2 (BMPR2:ACTR2:BMPR1) [cell]; stimulated by Orf3a [cell], Nsp7b [cell], E [cell])
2. SMAD1/5/8 (SMAD1 {phosphorylated}:SMAD9 {phosphorylated}:SMAD5 {phosphorylated}) [cell] stimulates Modulation of cell cycle [nucleus]
3. BAMBI [cell] => (degraded) (stimulated by Orf3a [cell])
4. SMAD2/3 (SMAD3:SMAD2) [cell] => SMAD2/3 (SMAD2 {phosphorylated}:SMAD3 {phosphorylated}) [cell] (inhibited by BAMBI [cell], RBX1, MAPK3 [cell]; stimulated by TGFB/TGFBR (TGFB1:TGFBR (TGFBR2:TGFBR1)) [cell], Orf3a [cell], Nsp7b; catalysed by ACVR1 [cell], ACVR1B [cell])
5. SMAD2/3 (SMAD2 {phosphorylated}:SMAD3 {phosphorylated}) [cell] stimulates Modulation of cell cycle [nucleus]
6. TGFB1 + TGFBR (TGFBR2:TGFBR1) [cell] => TGFB/TGFBR (TGFB1:TGFBR (TGFBR2:TGFBR1)) [cell] (association; inhibited by LTBP1, BAMBI [cell]; stimulated by Orf8)
7. PP2A (PPP2R1A:PPP2CA) [cell] => PP2A (PPP2CA:PPP2R1A) {Active} [cell] (stimulated by TGFB/TGFBR (TGFB1:TGFBR (TGFBR2:TGFBR1)) [cell], Orf7a [cell])
8. RHOA [cell] => RHOA {Active} [cell] (stimulated by TGFB/TGFBR (TGFB1:TGFBR (TGFBR2:TGFBR1)) [cell], Nsp7 [cell])
9. RPS6KB1 {phosphorylated at rs1} [cell] => RPS6KB1 [cell] (catalysed by PP2A (PPP2CA:PPP2R1A) {Active} [cell])
10. Orf10 [cell] + E3 ubiquitin ligase complex (RBX1:CUL2:ELOC:ELOB) [cell] => E3 ubiquitin ligase complex (ELOC:RBX1:ELOB:Orf10:CUL2) [cell] (association)

Genes: TGFB1, RBX1, CUL2, ELOC, ELOB, TGFBR2, TGFBR1, PPP2R1A, PPP2CA, SMAD1, SMAD9, SMAD5, SMAD3, SMAD2, BMPR2, ACTR2, RHOA, MAPK3, BAMBI, RPS6KB1, ACVR1, ACVR1B, LTBP1

Outcomes and processes: Modulation of cell cycle

Map: TGFbeta signalling
COVID-19 Disease Map.
Author: Francesco Messina, Dipartimento di Epidemiologia Ricerca Pre-Clinica e Diagnostica Avanzata, National Institute for Infectious Diseases 'Lazzaro Spallanzani' I.R.C.C.S., Rome, Italy